Compound: 7-Carboxy-7-carbaguanine
KEGG compound C20248
Also called: 7-Carboxy-7-deazaguanine

Properties
* Formula: C7H6N4O3
* Exact mass: 194.0440
* Mol weight: 194.15

Reactions
* 2 ATP + Ammonia + 7-Carboxy-7-carbaguanine <=> 2 AMP + 2 Diphosphate + 7-Cyano-7-carbaguanine (R09978, EC 6.3.4.20)
* 6-Carboxy-5,6,7,8-tetrahydropterin <=> 7-Carboxy-7-carbaguanine + Ammonia (R10002, EC 4.3.99.3)

Pathways
* Folate biosynthesis (map00790)
* Metabolic pathways (map01100)

Modules
* PreQ1 biosynthesis, GTP => 7-Aminomethyl-7-deazaguanine (M00988)

Cross-references
* PubChem: 163311991
* PDB-CCD: 2KA[PDBj]
